EC 2.7.10.1, receptor protein-tyrosine kinase (SABIO-RK enzyme)
Other names: ALK; NTRK4; NTRKR1; NTRKR2; NTRKR3; Nuk; NYK; PCL; PDGFR; PDGFRA; PDGFRB; TIE2; TIF; TKT; TRK; TRKA; PHB6; EPHT2; TRKB; TRKC; TRKE; TYK1; EPHT3; INSRR; TYRO10; EPHX; ERBB; Tyro11; ERBB1; ERBB2; Mlk1; ERBB3; Mlk2; TYRO3; ERBB4; Tyro5; ERK; Eyk; FMS; Mrk; FGFR1; Fv2; FGFR2; HBGFR; Tyro6; HEK11; FGFR3; TYRO7; UFO; HEK2; NTRK1; VEGFR1; HEK3; VEGFR2; HEK5; FGFR4; HEK6; HEP; FLG; VEGFR3; FLK1; NTRK2; Vik; NTRK3; YK1; MST1R; HER2; HGFR; MTC1; HER3; MUSK; Yrk; HER4; FLK2; FLT1; HSCR1; FLT2; HTK; IGF1R; INSR; AATYK2; AATYK3; EPHT; ACH; MET; FLT3; TIE; FLT4; TIE1; IRR; JTK12; JTK13; JTK14; JWS; K-SAM; KDR; KGFR; KIA0641; IR; ATP:[protein]-L-tyrosine O-phosphotransferase (receptor-type); AATK; AATYK; anaplastic lymphoma kinase; ARK; ATP:protein-tyrosine O-phosphotransferase (ambiguous); AXL; Bek; Bfgfr; BRT; Bsk; C-FMS; CAK; CCK4; CD115; CD135; CDw135; Cek1; Cek10; Cek11; Cek2; Cek3; Cek5; Cek6; Cek7; CFD1; CKIT; CSF1R; DAlk; DDR1; DDR2; Dek; DKFZp434C1418; Drosophila Eph kinase; DRT; DTK; Ebk; ECK; EDDR1; Eek; EGFR; Ehk2; Ehk3; Elk; EPH; EPHA1; EPHA2; EPHA6; EPHA7; EPHA8; EPHB1; EPHB2; EPHB3; EPHB4; EphB5; ephrin-B3 receptor tyrosine kinase; insulin receptor protein-tyrosine kinase; KIAA1079; KIAA1459; Kil; Kin15; Kin16; KIT; KLG; LTK; MCF3; Mdk1; Mdk2; Mdk5; MEhk1; MEN2A/B; Mep; MER; MERTK; Myk1; N-SAM; NEP; NET; Neu; neurite outgrowth regulating kinase; NGL; NOK; nork; novel oncogene with kinase-domain; Nsk2; protein-tyrosine kinase (ambiguous); protein tyrosine kinase (ambiguous); PTK; PTK3; PTK7; receptor protein tyrosine kinase; RET; RON; ROR1; ROR2; ROS1; RSE; RTK; RYK; SEA; Sek2; Sek3; Sek4; Sfr; SKY; STK; STK1; TEK
Class: Transferases > Transferring phosphorous-containing groups > Protein-tyrosine kinases

Reactions measured:
- ATP + Protein tyrosine <-> ADP + Protein tyrosine phosphate